Inner membrane protein YeaI (yeaI, b1785, UniProt P76236)

Organism: Escherichia coli K-12 MG1655
EC: 2.7.7.65
General function: negative regulation of bacterial-type flagellum-dependent cell motility

Gene Ontology:
Function: integral component of membrane; negative regulation of bacterial-type flagellum-dependent cell motility; plasma membrane